3-hydroxy-D-kynurenine (cpd35166) in ModelSEED biochemistry

formula C10H12N2O4, charge 0, mass 224.216; SMILES Nc1c(O)cccc1C(=O)C[C@@H]([NH3+])C(=O)[O-]; InChIKey VCKPUUFAIGNJHC-ZCFIWIBFSA-N

Synonyms: D-3-hydroxykynurenine; D-3HK

MetaCyc CPD-18443; ChEBI 141610

Formed in:
- 3-Hydroxykynurenine <=> 3-hydroxy-D-kynurenine (rxn46585)
Consumed in:
- S-Adenosyl-L-methionine + 3-hydroxy-D-kynurenine => S-Adenosyl-homocysteine + H+ + 3-hydroxy-4-methyl-D-kynurenine (rxn47929, EC 2.1.1.M8)